UPF1: innate immunity interactions
Curated in InnateDB. Organism: Homo sapiens.

BMI1 physically associates with UPF1 (physical association). coimmunoprecipitation, epithelial cell, prostate gland, PMID 24457600
RNF2 (RING1B) physically associates with UPF1 (physical association). anti bait coimmunoprecipitation, epithelial cell, prostate gland, PMID 24457600